One subsystem of iEC1372_W3110, a genome-scale metabolic model of Escherichia coli str. K-12 substr. W3110: 1 reaction and 1 gene.
The model file names no subsystems; reactions are grouped by the subsystem or pathway that their identifiers have in BiGG, VMH, KEGG or MetaCyc, so a group may be only a fragment of its pathway.

- Betaine aldehyde + H2O + Nicotinamide adenine dinucleotide → Glycine betaine + 2 H+ + Nicotinamide adenine dinucleotide - reduced in the cytosol. Betaine-aldehyde dehydrogenase (EC 1.2.1.8), encoded by Y7U_RS01615.

Subsystem: Glycine, serine and threonine metabolism